9S-RRNA (cpd22217) in ModelSEED biochemistry

Synonyms: a 9S rRNA; a 9S ribosomal RNA

MetaCyc 9S-RRNA

Consumed in:
- 9S-RRNA <=> 5S-rRNAs + 2 ssRNAs (rxn26418, EC 3.1.26.12)
- 2 H2O + 9S-RRNA <=> 5S-rRNAs + 2 rRNA-fragments (rxn47508)